Pathway figure: Subnetworks of breast cancer subtypes
Paper: Classifying tumors by supervised network propagation. Wei Zhang, et al. Bioinformatics. 2018 Jul 1;34(13):i484-i493. PMC6022559, F6
Automatic matches of the figure's words to Homo sapiens gene names (unchecked): LUM, PER1, MYC, IBSP, SPOP, MSH6, ABL1, PLCB1, PTPRM, AKT1, JAK2, INPPL1, KRAS, PTK2, TLN1, EGFR, ACVR1B, CARD11, MYCN, TP53, PIK3CA, CDH1

Caption: Subnetworks of breast cancer subtypes. (A) (http://www.ndexbio.org/#/network/dd268e2f-fd4d-11e7-adc1-0ac135e8bacf) Subnetworks characterizing breast cancer subtypes extracted from Pathway Commons by NBS2, defined as for GBM in Figure 4. (B) Mutation profiles and subtype assignments of individual tumors (columns) associated with genes TP53, ERBB2, PIK3CA, CDH1 and MYC (rows)
